# Glycosphingolipid biosynthesis - globo and isoglobo series - Homo sapiens (human)
KEGG pathway hsa00603
Organism: Homo sapiens (human) (Eukaryotes > Animals > Mammals > Primates)
Class: Metabolism > Glycan biosynthesis and metabolism

Glycosphingolipid biosynthesis, globo-series, LacCer => Gb4Cer (module M00068, complete in this genome):
1) Lactosylceramide => Globotriaosylceramide. UDP-D-galactose + Lactosylceramide <=> UDP + Globotriaosylceramide (R05960, EC 2.4.1.228). Catalysed by lactosylceramide 4-alpha-galactosyltransferase: A4GALT (53947).
2) Globotriaosylceramide => Globoside. UDP-N-acetyl-D-galactosamine + Globotriaosylceramide <=> UDP + Globoside (R05962, EC 2.4.1.79). Catalysed by galactosylgalactosylglucosylceramide beta-D-acetylgalactosaminyltransferase: B3GALNT1 (8706).

Further reactions:
- Lactosylceramide => iGb3-Cer. UDP-D-galactose + Lactosylceramide <=> UDP + iGb3-Cer (R11320, EC 2.4.1.87). Catalysed by alpha-1,3-galactosyltransferase 2: A3GALT2 (127550).
- iGb3-Cer => iGb4-Cer. UDP-N-acetyl-D-galactosamine + iGb3-Cer <=> UDP + iGb4-Cer (R11321, EC 2.4.1.79). Catalysed by galactosylgalactosylglucosylceramide beta-D-acetylgalactosaminyltransferase: B3GALNT1.
- iGb4-Cer => (Gal)2 (GalNAc)2 (Glc)1 (Cer)1. UDP-N-acetyl-D-galactosamine + iGb4-Cer <=> UDP + G02977 (R11322, EC 2.4.1.88). Catalysed by globoside alpha-N-acetylgalactosaminyltransferase: GBGT1 (26301).
- Globotriaosylceramide => Lactosylceramide. H2O + Globotriaosylceramide <=> D-Galactose + Lactosylceramide (R05961, EC 3.2.1.22). Catalysed by alpha-galactosidase: GLA (2717).
- Globoside => Globotriaosylceramide. H2O + Globoside <=> N-Acetyl-D-galactosamine + Globotriaosylceramide (R05963, EC 3.2.1.52). Catalysed by hexosaminidase: HEXA (3073), HEXB (3074).
- Globoside => Galactosylgloboside. UDP-D-galactose + Globoside <=> UDP + Galactosylgloboside (R05964, EC 2.4.1.-). Catalysed by beta-1,3-galactosyltransferase 5: B3GALT5 (10317).
- (Gal)4 (GalNAc)1 (Glc)1 (GlcNAc)1 (Cer)1 => (Gal)4 (GalNAc)1 (Glc)1 (GlcNAc)1 (LFuc)1 (Cer)1. GDP-L-fucose + G00103 <=> GDP + G00104 (R05904, EC 2.4.1.152). Catalysed by 4-galactosyl-N-acetylglucosaminide 3-alpha-L-fucosyltransferase: FUT9 (10690).
- Galactosylgloboside => Monosialylgalactosylgloboside. CMP-N-acetylneuraminate + Galactosylgloboside <=> CMP + Monosialylgalactosylgloboside (R05967, EC 2.4.3.2). Catalysed by beta-galactoside alpha-2,3-sialyltransferase (sialyltransferase 4A): ST3GAL1 (6482); beta-galactoside alpha-2,3-sialyltransferase (sialyltransferase 4B): ST3GAL2 (6483).
- Monosialylgalactosylgloboside => V3(NeuAc)2-Gb5Cer. Monosialylgalactosylgloboside + CMP-N-acetylneuraminate <=> V3(NeuAc)2-Gb5Cer + CMP (R13175, EC 2.4.3.8). Catalysed by alpha-N-acetylneuraminate alpha-2,8-sialyltransferase (sialyltransferase 8A): ST8SIA1 (6489).
- Galactosylgloboside => Globo-H. GDP-L-fucose + Galactosylgloboside <=> GDP + Globo-H (R05968, EC 2.4.1.69). Catalysed by galactoside 2-L-fucosyltransferase 1/2: FUT1 (2523), FUT2 (2524).
- Globo-H => Globo-A. Globo-H + UDP-N-acetyl-D-galactosamine <=> Globo-A + UDP (R13171, EC 2.4.1.40). Catalysed by histo-blood group ABO system transferase: ABO (28).
- Globo-H => Globo-B. Globo-H + UDP-D-galactose <=> Globo-B + UDP (R13172, EC 2.4.1.37). Catalysed by histo-blood group ABO system transferase: ABO.
- Globoside => Forssman antigen. UDP-N-acetyl-D-galactosamine + Globoside <=> UDP + Forssman antigen (R05965, EC 2.4.1.88). Catalysed by globoside alpha-N-acetylgalactosaminyltransferase: GBGT1.
- Forssman antigen => Globoside. H2O + Forssman antigen <=> N-Acetyl-D-galactosamine + Globoside (R05966, EC 3.2.1.49). Catalysed by alpha-N-acetylgalactosaminidase: NAGA (4668).
- Globoside => IV4-alpha-Gal-Gb4Cer. UDP-D-galactose + Globoside <=> UDP + IV4-alpha-Gal-Gb4Cer (R11376, EC 2.4.1.228). Catalysed by lactosylceramide 4-alpha-galactosyltransferase: A4GALT.
- IV4-alpha-Gal-Gb4Cer => NORint. UDP-N-acetyl-D-galactosamine + IV4-alpha-Gal-Gb4Cer <=> UDP + NORint (R11379, EC 2.4.1.79). Catalysed by galactosylgalactosylglucosylceramide beta-D-acetylgalactosaminyltransferase: B3GALNT1.
- NORint => NOR2 antigen. UDP-D-galactose + NORint <=> UDP + NOR2 antigen (R11377, EC 2.4.1.228). Catalysed by lactosylceramide 4-alpha-galactosyltransferase: A4GALT.

Compounds on the reference map, across all species:
Lactosylceramide; Globotriaosylceramide; Globoside; Forssman antigen; IV3GalNAcb-Gb4Cer; Galactosylgloboside; Monosialylgalactosylgloboside; Globo-H; V3(NeuAc)2-Gb5Cer; (Gal)3 (GalNAc)1 (Glc)1 (Neu5Ac)2 (Cer)1; (Gal)3 (GalNAc)1 (Glc)1 (GlcNAc)1 (Cer)1; (Gal)4 (GalNAc)1 (Glc)1 (GlcNAc)1 (Cer)1; (Gal)4 (GalNAc)1 (Glc)1 (GlcNAc)1 (LFuc)1 (Cer)1; GalGb3Cer; (Gal)4 (Glc)1 (Cer)1; (Gal)5 (Glc)1 (Cer)1; Disialosylglobopentaosylceramide; iGb4-Cer; iGb3-Cer; Globo-A; (Gal)2 (GalNAc)2 (Glc)1 (Cer)1; IV4-alpha-Gal-Gb4Cer; NORint; NOR2 antigen; Globo-B

Modules complete in this genome:
- Glycosphingolipid biosynthesis, globo-series, LacCer => Gb4Cer (M00068)

Network elements:
- Forssman blood group antigen biosynthesis (N01654): P -- GBGT1*Fs -> Forssman
- Pk and P antigens biosynthesis (N01679): LacCer -- A4GALT*P1 -> Pk -- B3GALNT1*P -> P // GBGT1*Fs-
- NOR antigen biosynthesis (N01680): LacCer -- A4GALT*NOR -> Pk -- B3GALNT1*P -> P -- A4GALT*NOR -> NOR1 -- B3GALNT1*P -> NORint -- A4GALT*NOR -> NOR2
- Blood group A antigen type 4 (Globo-A) biosynthesis (N01682): TypeIVH(Globo-H) -- ABO*A -> TypeIVA(Globo-A)
- Blood group H antigen type 4 (Globo-H) biosynthesis (N01690): P -- B3GALT5 -> Gb5Cer -- FUT1/2*H -> TypeIVH(Globo-H) // ABO*O/A2
- P/PX2 negative, Pk positive (N01697): Pk // B3GALNT1*P-
- P1/Pk/P/NOR all negative (P null) (N01698): LacCer // A4GALT*p
- Blood group B antigen type 4 (Globo-B) biosynthesis (N01703): TypeIVH(Globo-H) -- ABO*B -> TypeIVB(Globo-B)
- Hydrolysis of globoside (N01709): Gb4Cer -- (HEXA,HEXB) -> Gb3Cer -- GLA -> LacCer

Related pathways:
- Sphingolipid metabolism

References:
- Saito S et al. Human alpha2,3-sialyltransferase (ST3Gal II) is a stage-specific embryonic antigen-4 synthase. J Biol Chem 278:26474-9 (2003) doi:10.1074/jbc.M213223200
- Zhou D et al. The beta 1,3-galactosyltransferase beta 3GalT-V is a stage-specific embryonic antigen-3 (SSEA-3) synthase. J Biol Chem 275:22631-4 (2000) doi:10.1074/jbc.C000263200
- Kojima Y et al. Molecular cloning of globotriaosylceramide/CD77 synthase, aglycosyltransferase that initiates the synthesis of globo seriesglycosphingolipids. J Biol Chem 275:15152-6 (2000) doi:10.1074/jbc.M909620199
- Keusch JJ et al. Cloning of Gb3 synthase, the key enzyme in globo-series glycosphingolipidsynthesis, predicts a family of alpha 1, 4-glycosyltransferases conservedin plants, insects, and mammals. J Biol Chem 275:25315-21 (2000) doi:10.1074/jbc.M002630200
- Keusch JJ et al. Expression cloning of a new member of the ABO blood group glycosyltransferases, iGb3 synthase, that directs the synthesis of isoglobo-glycosphingolipids. J Biol Chem 275:25308-14 (2000) doi:10.1074/jbc.M002629200
